Caption: Schematic outline of the ceramide/sphingosine-1-phosphate rheostat. Single arrows indicate irreversible processes, i.e. no enzymatic activities have been detected that reverses the metabolic pathway depicted by the arrows. Of particular interest is the degradation of sphingosine-1-phosphate to hexadcanal and phophoethanolamine which is a sink for sphingosine-1-phosphate irreversibly terminating its signalling activity.
Paper: Genetics of the ceramide/sphingosine-1-phosphate rheostat in blood pressure regulation and hypertension. Mogens Fenger, et al. BMC Genet. 2011;12:44-44. PMC3115901, F2
Pathway figure: Schematic outline of the ceramide/sphingosine-1-phosphate rheostat
